# Anhydrous lactose (JP18)
KEGG drug D00046
Also called: Lactose, anhydrous (JAN/NF); Lactose (TN)

Properties:
* Formula: C12H22O11
* Exact mass: 342.1162
* Mol weight: 342.30

Efficacy:
* Pharmaceutic aid (tablet and capsule diluent)

Classification:
* Drugs listed in the Japanese Pharmacopoeia > Chemicals

Comment:
* Same as: C00243

Cross-references:
* CAS: 63-42-3
* PubChem: 7847114
* ChEBI: 17716
* PDB-CCD: LAT[PDBj] LBT[PDBj]
* LigandBox: D00046
* NIKKAJI: J353.435I
